Ligand: BG5
Organism: Arabidopsis thaliana
Protein name: Probable glucan endo-1,3-beta-glucosidase BG5

Receptors in cell-cell communication lists:
- AT1G35350: listed by PlantPhoneDB; from interactome2.0
- AT1G47830: listed by PlantPhoneDB; from interactome2.0
- AT4G04340: listed by PlantPhoneDB; from interactome2.0
- HK3: listed by PlantPhoneDB; from interactome2.0
- PLC8 (Phosphoinositide phospholipase C 8): listed by PlantPhoneDB; from interactome2.0
- VAMP721 (Vesicle-associated membrane protein 721): listed by PlantPhoneDB; from interactome2.0